SynGO synapse annotation of Prkcg
GO-CAM causal activity model. Organism: Mus musculus.
Rationale: It is demonstrated that PKC gamma controls post-tetanic potentiation in the juvenile calyx of Held. Since it does not regulate pool size (figure 5) or calcium influx (figure 6), it must regulate the probability of Ca2+-dependent fusion.. Experimental description: PKCγ KO mice (Abeliovich et al., 1993) were obtained from Jackson Laboratory.
Gene products: Prkcg

Annotated activities:
1. activity of Prkcg [PMID 24794094]
   part of: regulation of synaptic vesicle exocytosis (occurs in calyx of Held) [PMID 24794094]